Diagram of carbohydrate metabolism pathways with their related DEGs (differentially expressed genes) and DAMs
Metabolomics Analysis of Soybean Hypocotyls in Response to Phytophthora sojae Infection. Longming Zhu, et al. Front Plant Sci. 2018;9:1530. PMC6206292, F3

Diagram of carbohydrate metabolism pathways with their related DEGs (differentially expressed genes) and DAMs. (A) Pathway of starch and sucrose metabolism. (B) Pathways of the citrate cycle (TCA cycle), glyoxylate and dicarboxylate metabolism. DAMs are in bold black fonts. No significantly differentially accumulated metabolites are in black fonts; unidentified metabolites are in gray fonts. The abbreviations of gene names are in italics. The log2Foldchange was colored using Cluster 3.0 (red for upregulated DEGs, green for downregulated DEGs, yellow for upregulated DAMs, and blue for downregulated DAMs), and the vertical columns represent R12, R36, S12, S36, RS12 and RS36, from left to right. R12: R-12h-IN vs. R-12h-CK; R36: R-36h-IN vs. R-36h-CK; S12: S-12h-IN vs. S-12h-CK; S36: S-36h-IN vs. S-36h-CK; RS12: R-12h-CK vs. S-12h-CK; and RS36: R-36h-CK vs. S-36h-CK. IN, inoculated; CK, control check. A color bar is in the upper right corner. Abbreviations of gene names are listed in Supplementary Excel .

Text mining of the figure suggests these Homo sapiens genes: MT1A, MIP, GPI, SI, CS, HLA-DRB1
